Curated chemical-gene interactions, Comparative Toxicogenomics Database
Organism: Homo sapiens

The compound results in increased expression of protein:
- CTSB, LAMP1, ULK1, UVRAG (PMID 24887698)
- LPA (PMID 12712689)

Interactions in context:
- GSTM1 gene polymorphism affects the metabolism of the compound (PMID 17333241)
- GSTT1 gene polymorphism affects the metabolism of the compound (PMID 17333241)

Compound: Carbon Disulfide (MeSH D002246)
